# MetR regulon

Organism: Verminephrobacter eiseniae EF01-2
Source: RegPrecise 3
Regulator type: Transcription factor
Size: 2 genes in 2 operons
Method: comparative genomics reconstruction; positions are relative to the first gene's start codon

Regulated operons:
Operon metE
  Site: ATGAATACTATTCAA at -72 (score 5.2)
  metE (Veis_4447): 5-methyltetrahydropteroyltriglutamate--homocysteine methyltransferase (EC 2.1.1.14)
Operon metR
  Site: TTGAATAGTATTCAT at -13 (score 5.2)
  metR (Veis_4448): Homocysteine-responsive transcriptional regulator of methionine metabolism, LysR family

Biological process: Methionine biosynthesis
Effector: Homocysteine
Regulator family: LysR
Regulator locus tag: Veis_4448
Regulog: MetR - Comamonadaceae
